Reaction: glycerophosphatidylethanolamine (MNXM1364224) + H(+) (MNXM1) + octadecanoate (MNXM236) = 1-octadecanoyl-sn-glycero-3-phosphoethanolamine (MNXM722840) + H2O (WATER)
Mass and charge balanced.
Compounds:
- glycerophosphatidylethanolamine (MNXM1364224; chebi:52330), C5H14NO6P, charge 0, SMILES NCCOP(=O)(O)OCC(O)CO
- H(+) (MNXM1; mnx:PROTON), H, charge 1, SMILES [H+]
- octadecanoate (MNXM236; chebi:25629), C18H35O2, charge -1, SMILES CCCCCCCCCCCCCCCCCC(=O)[O-]
- 1-octadecanoyl-sn-glycero-3-phosphoethanolamine (MNXM722840; chebi:75036), C23H48NO7P, charge 0, SMILES CCCCCCCCCCCCCCCCCC(=O)OC[C@@H](O)COP(=O)([O-])OCC[NH3+]
- H2O (WATER; mnx:WATER), H2O, charge 0, SMILES [H]O[H]

The same reaction in each source database:
- BiGG: Sn-Glycero-3-phosphoethanolamine + H+ + Octadecanoate (n-C18:0) = 1-Acyl-sn-glycero-3-phosphoethanolamine (n-C18:0) + H2O H2O
- BiGG: Sn-Glycero-3-phosphoethanolamine + H+ + Octadecanoate (n-C18:0) = H2O H2O + 1-Acyl-sn-glycero-3-phosphoethanolamine (n-C18:0)
- VMH: Water + 1-Acyl-sn-glycero-3-phosphoethanolamine (n-C18:0) => h + octadecanoate (n-C18:0) + sn-Glycero-3-phosphoethanolamine

Names: Lysophospholipase L1 (2-acylglycerophosphoethanolamine, n-C18:0) (periplasm); Lysophospholipase (18:0)

Source identifiers: BiGG LPLIPAL1E180pp, BiGG LPLPS1AGPE180, VMH LPLIPAL1E180
MetaNetX MNXR143196
